SynGO synapse annotation of Dvl1
GO-CAM causal activity model. Organism: Mus musculus.
Rationale: Fluorescence microscopy of endogenous Dvl1 or over-expressed Dvl1 in hippocampal neurons (Div 9) show appreciable punctate colocalisation with presynaptic markers synapsin-1 and Bassoon along axons.. Experimental description: Materials and Methods "Basilar pontine nuclei from wild-type, Dvl1 mutant, or Wnt7a-/-;Dvl1-/- mutant mice were dissected from newborn or P1 pups, cut into 100-μm2 explants, and cultured in 16-well LabTeck chamber slides, as previously described".

Annotated activities:
1. activity of Dvl1 [cell-based assay, immunodetection assay, over expression analysis, wide-field fluorescence microscopy: PMID 16818724]
   occurs in: presynapse (part of hippocampal formation) [PMID 16818724]

Gene products: Dvl1